Organism: Homo sapiens

Regulation collected from pathway and interaction resources:
1. E2F4 (Transcription factor E2F4) regulates transcription of [this gene product] [HTRIdb; PMID 17531812]

Intercellular roles and location: cell surface, extracellular, plasma membrane, plasma membrane transmembrane, receptor, transmembrane

Target: TAAR6
Identifier: Q96RI8
Protein name: Trace amine-associated receptor 6